# MerR family transcriptional regulator, light-induced transcriptional regulator
KEGG ortholog K22491
Symbol: litR

[Functional classification]
  KEGG Orthology (KO) > Brite Hierarchies > Protein families: genetic information processing > Transcription factors
  Transcription factors > Prokaryotic type > Helix-turn-helix > MerR family

[Genes in model organisms]
  Pseudomonas aeruginosa PAO1: PA4659

[Cross-references]
  COG: COG0789 COG5012

[References]
  Takano H et al. LdrP, a cAMP receptor protein/FNR family transcriptional regulator, serves as a positive regulator for the light-inducible gene cluster in the megaplasmid of Thermus thermophilus. Microbiology 160:2650-60 (2014) doi:10.1099/mic.0.082263-0
  Takano H et al. Light-induced carotenogenesis in Streptomyces coelicolor A3(2): identification of an extracytoplasmic function sigma factor that directs photodependent transcription of the carotenoid biosynthesis gene cluster. J Bacteriol 187:1825-32 (2005) doi:10.1128/JB.187.5.1825-1832.2005
